EC 1.7.2.1: nitrite reductase (NO-forming) (BRENDA) (part 4 of 6)

Protein in Nitrososphaera viennensis: nirK (A0A060HKX3) [Kobayashi 2018]
Natural substrates and products in Nitrososphaera viennensis: nitrite + ferrocytochrome c + 2 H+ -> nitric oxide + H2O + ferricytochrome c [Kobayashi 2018]
Substrates and products in Nitrososphaera viennensis: enzyme catalyzes the reduction of NO2- to NO, the oxidation of hydroxylamine (NH2OH) to NO, reaction of EC 1.7.2.6, and the production of N2O from NH2OH and NO2 [Kobayashi 2018]; nitrite + reduced benzyl viologen -> NO + oxidized benzyl viologen [Kobayashi 2018]; nitrite + reduced benzyl viologen + 2 H+ -> nitric oxide + H2O + oxidized benzyl viologen [Kobayashi 2018]; nitrite + reduced phenazine methosulfate -> NO + oxidized phenazine methosulfate [Kobayashi 2018]
Cofactors in Nitrososphaera viennensis: cytochrome c [Kobayashi 2018]
Metals and ions in Nitrososphaera viennensis: copper (2.9 atoms per subunit) [Kobayashi 2018]; Cu2+ (contains 2.9 atoms per subunit of the recombinant protein) [Kobayashi 2018]
KM in Nitrososphaera viennensis: 0.287 mM for nitrite (pH 6.5, 25°C) [Kobayashi 2018]; 0.287 mM for nitrite (at pH 8.0 and 25°C) [Kobayashi 2018]
kcat in Nitrososphaera viennensis: 3.1 s-1 for nitrite (pH 6.5, 25°C) [Kobayashi 2018]; 3.1 s-1 for nitrite (at pH 8.0 and 25°C) [Kobayashi 2018]
Subunits in Nitrososphaera viennensis: x * 40000, SDS-PAGE [Kobayashi 2018]; x * 39700, calculated from amino acid sequence [Kobayashi 2018]
Molecular weight in Nitrososphaera viennensis: 105000 Da (gel filtration) [Kobayashi 2018]
Cloning in Nitrososphaera viennensis: expressed in Escherichia coli [Kobayashi 2018]
Purification in Nitrososphaera viennensis: His60 Ni Superflow resin column chromatography and Superdex 200 gel filtration [Kobayashi 2018]
Names used in Nitrososphaera viennensis: dissimilatory nitrite reductase [Kobayashi 2018]; NirK [Kobayashi 2018]

Protein in Haloferax mediterranei: nirK (D0RAY2) [Esclapez 2013]
Substrates and products in Haloferax mediterranei: nitrite + reduced methyl viologen -> NO + oxidized methyl viologen + H2O [Esclapez 2013]
Metals and ions in Haloferax mediterranei: KCl (optimum salt concentration: 2 M) [Esclapez 2013]; NaCl (optimum salt concentration: 2 M) [Esclapez 2013]
KM in Haloferax mediterranei: 0.41 mM for reduced methyl viologen (pH and temperature not specified in the publication) [Esclapez 2013]; 4.04 mM for nitrite (pH and temperature not specified in the publication) [Esclapez 2013]
Localisation in Haloferax mediterranei: cytoplasm (important differences in the primary structure of the cytoplasmic enzyme form and the extracellularv enzyme form, indicating that Haloferax mediterranei could carry out a maturation and exportation process within the cell before the protein is exported to the S-layer. Several conserved signals found in Cu-NirK from Haloferax mediterranei sequence indicate that these processes are closely related to the Tat system) [Esclapez 2013]; extracellular (important differences in the primary structure of the cytoplasmic enzyme form and the extracellularv enzyme form, indicating that Haloferax mediterranei could carry out a maturation and exportation process within the cell before the protein is exported to the S-layer. Several conserved signals found in Cu-NirK from Haloferax mediterranei sequence indicate that these processes are closely related to the Tat system) [Esclapez 2013]; membrane [Esclapez 2013]
Source tissue in Haloferax mediterranei: culture medium [Esclapez 2013]
Subunits in Haloferax mediterranei: trimer (3 * 39800, SDS-PAGE, intracellular enzyme) [Esclapez 2013]; trimer (3 * 44300, SDS-PAGE, extracellular enzyme) [Esclapez 2013]
Molecular weight in Haloferax mediterranei: 39800 Da (3 * 39800, SDS-PAGE, intracellular enzyme) [Esclapez 2013]; 44300 Da (3 * 44300, SDS-PAGE, extracellular enzyme) [Esclapez 2013]; 103000 Da (gel filtration, intracellular enzyme) [Esclapez 2013]
Temperature optimum in Haloferax mediterranei: 70 °C [Esclapez 2013]
Cloning in Haloferax mediterranei: expression in Haloferax volcanii, intracellular enzyme [Esclapez 2013]
Names used in Haloferax mediterranei: Cu-NirK [Esclapez 2013]

Protein in Mycobacterium tuberculosis: yfiH (A5U4H6) (cf. EC 3.5.4.4) [Agrawal 2021]
Substrates and products in Mycobacterium tuberculosis: nitrite + reduced electron donor -> NO + H2O + oxidized electron donor [Agrawal 2021]
Inhibitors (-) in Mycobacterium tuberculosis: azide (5 mM, 95.2% inhibition) [Agrawal 2021]; EDTA (5 mM, 99% inhibition) [Agrawal 2021]; not inhibitory: tungstate and iNOS inhibitor 1400 W [Agrawal 2021]; NADH (5 mM, 92.3% inhibition) [Agrawal 2021]; nitrate (5 mM, 47.4% inhibition) [Agrawal 2021]
KM in Mycobacterium tuberculosis: 17.16 mM for nitrite (pH 7, 37°C) [Agrawal 2021]
kcat in Mycobacterium tuberculosis: 100 s-1 for nitrite (pH 7, 37°C) [Agrawal 2021]
Function in Mycobacterium tuberculosis: physiological function (purified recombinant MRA2164 protein shows significant nitrite dependent NO synthesizing activity. The knockdown of the MRA2164 gene expression results in a significantly reduced NO level compared to the wild type bacilli with a simultaneous return of its replicative capability) [Agrawal 2021]
Expression in Mycobacterium tuberculosis: up-regulated (expression is significantly upregulated after nitrite exposure) [Agrawal 2021]
Subunits in Mycobacterium tuberculosis: x * 26000, calculated from sequence and SDS-PAGE [Agrawal 2021]
pH optimum in Mycobacterium tuberculosis: 7 [Agrawal 2021]
Temperature optimum in Mycobacterium tuberculosis: 37 °C [Agrawal 2021]
Cloning in Mycobacterium tuberculosis: expression in Escherichia coli [Agrawal 2021]
Names used in Mycobacterium tuberculosis: MRA2164 [Agrawal 2021]; NirK [Agrawal 2021]

Protein in Haloarcula marismortui: studied in [Ichiki 2001]
Substrates and products in Haloarcula marismortui: nitrite + ferrocytochrome c -> nitric oxide + H2O + ferricytochrome c [Ichiki 2001]; NO2- + Na2S2O4 -> NO + Na2S2O3 (pysiological electron donor is unknown, no activity with methyl viologen, phenazine methosulfate or N,N,N',N',-tetramethyl-p-phenylenediamine) [Ichiki 2001]
Metals and ions in Haloarcula marismortui: copper (blue copper enzyme, 1 type 1 and 1 type 2 Cu atoms per subunit) [Ichiki 2001]; KCl (2 M, enzyme is activated by high salt concentrations) [Ichiki 2001]; LiCl (2 M, enzyme is activated by high salt concentrations) [Ichiki 2001]; NaNO3 (2 M, enzyme is activated by high salt concentrations) [Ichiki 2001]; NH4Cl (2 M, enzyme is activated by high salt concentrations) [Ichiki 2001]
Inhibitors (-) in Haloarcula marismortui: diethyldithiocarbamate (1 mM, complete inhibition) [Ichiki 2001]; EDTA (1 mM, 70% inhibition after 1 h) [Ichiki 2001]; KCN (1 mM, complete inhibition) [Ichiki 2001]
Specific activity in Haloarcula marismortui: 960 µmol/min/mg (in the presence of 2 M NaCl) [Ichiki 2001]
Subunits in Haloarcula marismortui: trimer (3 * 46000, SDS-PAGE) [Ichiki 2001]
Molecular weight in Haloarcula marismortui: 46000 Da (3 * 46000, SDS-PAGE) [Ichiki 2001]; 167000 Da (gel filtration) [Ichiki 2001]
Purification in Haloarcula marismortui: butyl-toyopearl, Sepharose CL-6B, Sephacryl S-300, octyl-sepharose, hydroxyapatite [Ichiki 2001]

Protein in Magnetospirillum magnetotacticum: formerly Aquaspirillum magnetotacticum [Yamazaki 1995]
Substrates and products in Magnetospirillum magnetotacticum: ferrocytochrome c-551 + O2 -> H2O + ferricytochrome c-551 [Yamazaki 1995]; reduced tetramethyl-4-phenylenediamine + NO2 -> oxidized tetrametyl-4-phenylenediamine + NO (no reaction with horse ferrocytochrome c, Neurospora europaea ferrocytochrome c-552, Magnetospirillum magnetotacticum ferrocytochrome c-550 and Pseudomonas aeruginosa cytochrome c-551) [Yamazaki 1995]; reduced tetramethyl-4-phenylenediamine + O2 -> oxidized tetrametyl-4-phenylenediamine + H2O [Yamazaki 1995]
Cofactors in Magnetospirillum magnetotacticum: heme c [Yamazaki 1995]; Heme d1 [Yamazaki 1995]
Inhibitors (-) in Magnetospirillum magnetotacticum: CN- (0.047 mM, 50% inhibition of nitrite reduction) [Yamazaki 1995]
KM in Magnetospirillum magnetotacticum: 0.00147 mM for NO2- [Yamazaki 1995]
kcat in Magnetospirillum magnetotacticum: 80 s-1 for NO2- (electron donor: reduced tetramethyl-4-phenylenediamine) [Yamazaki 1995]
Specific activity in Magnetospirillum magnetotacticum: 3.32 µmol/min/mg (reduction of N,N,N',N'-tetramethyl-4-phenyldiamine) [Yamazaki 1995]
Localisation in Magnetospirillum magnetotacticum: periplasm (75% of enzyme activity found in the soluble fraction) [Yamazaki 1995]
Subunits in Magnetospirillum magnetotacticum: dimer (2 * 54000, SDS-PAGE) [Yamazaki 1995]
Molecular weight in Magnetospirillum magnetotacticum: 54000 Da (2 * 54000, SDS-PAGE) [Yamazaki 1995]; 133000 Da (gel filtration) [Yamazaki 1995]
Purification in Magnetospirillum magnetotacticum: DEAE-Toyopearl, CM-cellulose, Sephacryl S-200 [Yamazaki 1995]

Protein in Bradyrhizobium oligotrophicum: nirK (M4Z2Q6) [Adhikari 2017]; nirK (M4Z2Q6), S58_68210 (M4ZG55) (nirK (M4Z2Q6): isoform NirK; S58_68210 (M4ZG55): isoform NirS) [Sanchez 2018]
Reaction and mechanism in Bradyrhizobium oligotrophicum: nitric oxide + H2O + ferricytochrome c = nitrite + ferrocytochrome c + 2 H+ (catalytic mechansim, overview) [Adhikari 2017]
Natural substrates and products in Bradyrhizobium oligotrophicum: nitrite + ferrocytochrome c + 2 H+ -> nitric oxide + H2O + ferricytochrome c [Adhikari 2017]
Cofactors in Bradyrhizobium oligotrophicum: cytochrome c [Adhikari 2017]
Function in Bradyrhizobium oligotrophicum: evolution (the copper-containing nitrite reductase is observed in mostly gram negative denitrifying soil bacteria. The microorganisms containing the copper-containing nitrite reductase are typically found in the low oxygen containing environments) [Adhikari 2017]; physiological function (Nirk is a copper-containing nitrite reductase (CuNiR) and a key catalytic enzyme in the environmental denitrification process that helps to produce nitric oxide from nitrite, molecular mechanism of denitrification process, overview) [Adhikari 2017]; physiological function (under denitrifying conditions, the copper-containing nitrite reductase NirK and cytochrome cd1 nitrite reductase NirS single deletion mutants grow normally and their nitrite reductase activity is not affected. The NirKS double mutant grows more slowly. The NirS gene product, but not that of NirK, maintains swimming motility of strain S58 under aerobic and low-oxygen conditions in the presence of nitrate) [Sanchez 2018]
Subunits in Bradyrhizobium oligotrophicum: structure-based comparative modeling of NirK proteins, evaluation, overview. Comparison and analysis of active sites, multiple domain structure [Adhikari 2017]
Cloning in Bradyrhizobium oligotrophicum: gene nirK, sequence comparisons, and phylogenetic analysis and tree [Adhikari 2017]
Names used in Bradyrhizobium oligotrophicum: copper-containing nitrite reductase [Adhikari 2017]; CuNIR [Adhikari 2017]; NirK [Sanchez 2018]; NirS [Sanchez 2018]; S58_68210 [Sanchez 2018]

Protein in Pseudomonas chlororaphis: DSM 50135 [Pinho 2004]
Natural substrates and products in Pseudomonas chlororaphis: nitrite + electron donor -> NO + oxidized electron donor [Pinho 2004]
Substrates and products in Pseudomonas chlororaphis: nitrite + reduced azurin -> NO + oxidized azurin (azurin purified from Pseudomonas chlororaphis) [Pinho 2004]; nitrite + reduced benzyl viologen -> NO + oxidized benzyl viologen [Pinho 2004]
Metals and ions in Pseudomonas chlororaphis: copper (3.2 copper ions per trimer, most probably 3 type 1 and 3 type 2 copper, respectively) [Pinho 2004]
kcat in Pseudomonas chlororaphis: 0.62 s-1 for nitrite (pH 7.0, electron donor azurin) [Pinho 2004]; 243 s-1 for nitrite (pH 7.0, electron donor benzyl viologen) [Pinho 2004]
Specific activity in Pseudomonas chlororaphis: 0.33 µmol/min/mg (electron donor azurin) [Pinho 2004]; 130 µmol/min/mg (electron donor benzyl viologen) [Pinho 2004]
Subunits in Pseudomonas chlororaphis: trimer (3 * 37700, SDS-PAGE) [Pinho 2004]
Molecular weight in Pseudomonas chlororaphis: 37700 Da (3 * 37700, SDS-PAGE) [Pinho 2004]; 107000 Da (gel filtration) [Pinho 2004]
pI in Pseudomonas chlororaphis: 5.4-6.2 (isoelectric focusing) [Pinho 2004]
Purification in Pseudomonas chlororaphis: soluble fraction, DEAE-cellulose, Source 15Q, Sephadex 75 [Pinho 2004]

Protein in Alcaligenes sp.: NCIB 11015 [Masuko 1985, Masuko 1984]
Substrates and products in Alcaligenes sp.: nitrite + ferrocytochrome c -> nitric oxide + H2O + ferricytochrome c [Masuko 1985, Masuko 1984]
Metals and ions in Alcaligenes sp.: copper (copper protein) [Masuko 1985]; copper (contains 2 type 1 copper atoms per molecule but no other types of copper) [Masuko 1984]
Specific activity in Alcaligenes sp.: 22.7 µmol/min/mg (enzyme is activated 2.5-4.5fold by freezing at -20°C for 6 h and subsequent thawing) [Masuko 1985]; 21.1 µmol/min/mg [Masuko 1984]; 23.4 µmol/min/mg [Masuko 1984]; 117 µmol/min/mg (after storage at -20°C for 25 h and thawing in a water bath at 20°C) [Masuko 1984]
Subunits in Alcaligenes sp.: dimer (2 * 37000, SDS-PAGE) [Masuko 1984]
Molecular weight in Alcaligenes sp.: 79000 Da [Masuko 1985]; 37000 Da (2 * 37000, SDS-PAGE) [Masuko 1984]
Storage in Alcaligenes sp.: 0°C, 3 weeks, no loss of activity [Masuko 1984]
Purification in Alcaligenes sp.: CM-cellulose, Sephadex G-150, hydroxyapatite [Masuko 1984]

Protein in Pseudomonas denitrificans (nom. rej.): studied in [Miyata 1969]
Reaction and mechanism in Pseudomonas denitrificans (nom. rej.): nitric oxide + H2O + ferricytochrome c = nitrite + ferrocytochrome c + 2 H+ (a copper protein, cytochrome c-552 or cytochrome c-553 from Pseudomonas denitrificans acts as acceptor) [Miyata 1969]
Substrates and products in Pseudomonas denitrificans (nom. rej.): ferrocytochrome c + O2 -> ferricytochrome c + H2O (in the presence of ascorbate, N,N,N',N-tetramethyl-p-phenylenediamine and cytochrome c-553) [Miyata 1969]; NH2OH + NaNO2 -> N2O + H2O [Miyata 1969]; nitrite + ferrocytochrome c -> nitric oxide + H2O + ferricytochrome c (artificial electron donors: thionine, brilliant cresyl blue, methylene blue, 2,6-dichlorophenolindophenol or Pseudomonas stutzeri cytochrome c-552 and 558) [Miyata 1969]
Cofactors in Pseudomonas denitrificans (nom. rej.): cytochrome (cytochrome c-552 or cytochrome c-553 from Pseudomonas denitrificans acts as acceptor) [Miyata 1969]
Metals and ions in Pseudomonas denitrificans (nom. rej.): copper (copper protein) [Miyata 1969]
kcat in Pseudomonas denitrificans (nom. rej.): 1.48 s-1 for O2 [Miyata 1969]; 2.58 s-1 for NH2OH [Miyata 1969]; 9.68 s-1 for NO2- [Miyata 1969]
Localisation in Pseudomonas denitrificans (nom. rej.): soluble [Miyata 1969]
pH optimum in Pseudomonas denitrificans (nom. rej.): 6.8-7.4 [Miyata 1969]
Storage in Pseudomonas denitrificans (nom. rej.): -20°C, more than 1 year, no loss of activity [Miyata 1969]

Protein in Bradyrhizobium sp. ORS 375: H0SHH5 [Sasaki 2021]
Substrates and products in Bradyrhizobium sp. ORS 375: nitrite + reduced phenazine methosulfate -> NO + oxidized phenazine methosulfate [Sasaki 2021]
Function in Bradyrhizobium sp. ORS 375: metabolism (4-domain variant of enzyme utilizes N-terminal tethering for downregulating enzymatic activity. Tethering communicates the redox state of the heme to the distant type 2 copper center that helps initiate substrate binding for catalysis) [Sasaki 2021]; physiological function (strain has two copies of nirK, a 4-domain NiR. and a 2-domain NiR, referred to for clarity as 2DNiR. 2dNir shows anbout 5% of the activtiy of the 4-domain variant) [Sasaki 2021]
Variants in Bradyrhizobium sp. ORS 375: D439N (about 7% of wild-type activity) [Sasaki 2021]; construction of domain-truncated mutants lacking the Cyt c (18% of wild-type activity) and the Cyt c-Cup domains (3fold increase in activity) [Sasaki 2021]
Molecular weight in Bradyrhizobium sp. ORS 375: 40000 Da (and 92000, gel filtration of mutant lacking the cyt c and cup domain) [Sasaki 2021]; 92000 Da (and 40000, gel filtration of mutant lacking the cyt c and cup domain) [Sasaki 2021]; 114000 Da (and 260000, gel filtration of mutant lacking the cyt c domain) [Sasaki 2021]; 192000 Da (and 391000, gel filtration of wild-type) [Sasaki 2021]; 260000 Da (and 114000, gel filtration of mutantlacking the cyt c domain) [Sasaki 2021]; 391000 Da (and 192000, gel filtration of wild-type) [Sasaki 2021]
Names used in Bradyrhizobium sp. ORS 375: BRAO375_2740002 [Sasaki 2021]

Protein in Cupriavidus necator: studied in [Sann 1994]
Substrates and products in Cupriavidus necator: ferrocytochrome c-551 + NO2- -> NO + ferricytochrome c-551 [Sann 1994]; NO2- + reduced ascorbate -> NO + oxidized ascorbate (physiological electron donor is not known, 7% activity if NADH is used as artificial electron donor) [Sann 1994]
Cofactors in Cupriavidus necator: heme c [Sann 1994]; Heme d1 [Sann 1994]
KM in Cupriavidus necator: 0.8 mM for NO2- [Sann 1994]
Specific activity in Cupriavidus necator: 2.58 µmol/min/mg [Sann 1994]
Subunits in Cupriavidus necator: dimer (2 * 60000, SDS-PAGE) [Sann 1994]
Molecular weight in Cupriavidus necator: 60000 Da (2 * 60000, SDS-PAGE) [Sann 1994]; 113000 Da (gel filtration) [Sann 1994]
Purification in Cupriavidus necator: Mono S, alkyl-superose, Sephacryl S-300, Mono Q, Mono S [Sann 1994]

Protein in Pseudomonas nautica 617: studied in [Besson 1995, Lopes 2001]
Reaction and mechanism in Pseudomonas nautica 617: nitric oxide + H2O + ferricytochrome c = nitrite + ferrocytochrome c + 2 H+ (rate constants of intermolecular electron transfer) [Lopes 2001]
Substrates and products in Pseudomonas nautica 617: NO2- + reduced ascorbate -> NO + oxidized ascorbate [Besson 1995]
Cofactors in Pseudomonas nautica 617: heme c [Lopes 2001]; Heme d1 [Lopes 2001]
Specific activity in Pseudomonas nautica 617: 0.048 µmol/min/mg (nitrite reduction) [Besson 1995]
Localisation in Pseudomonas nautica 617: periplasm [Besson 1995]
Subunits in Pseudomonas nautica 617: dimer (2 * 60000, SDS-PAGE) [Besson 1995]
Molecular weight in Pseudomonas nautica 617: 60000 Da (2 * 60000, SDS-PAGE) [Besson 1995]; 131000 Da (gel filtration) [Besson 1995]
Purification in Pseudomonas nautica 617: DEAE-Biogel A, TSK DEAE-5PW [Besson 1995]

Protein in Hydrogenobacter thermophilus: nirS (Q3LGA9) [Suzuki 2006]
Substrates and products in Hydrogenobacter thermophilus: nitrite + reduced hydroquinone -> nitric oxide + H2O + hydroquinone [Suzuki 2006]
Specific activity in Hydrogenobacter thermophilus: 0.202 µmol/min/mg [Suzuki 2006]
Subunits in Hydrogenobacter thermophilus: monomer (1 * 61500, SDS-PAGE) [Suzuki 2006]
Molecular weight in Hydrogenobacter thermophilus: 61500 Da (1 * 61500, SDS-PAGE) [Suzuki 2006]; 75000 Da (gel filtration) [Suzuki 2006]
pH optimum in Hydrogenobacter thermophilus: 6.5-7 [Suzuki 2006]
Temperature optimum in Hydrogenobacter thermophilus: 70-75 °C [Suzuki 2006]
Temperature range in Hydrogenobacter thermophilus: 60-80 °C (60°C: about 60% of maximal activity, 80°C: about 90% of maximal activity) [Suzuki 2006]
pI in Hydrogenobacter thermophilus: 9.3 (isoelectric focusing) [Suzuki 2006]
Names used in Hydrogenobacter thermophilus: cytochrome cd1 nitrite reductase [Suzuki 2006]

Protein in Azospirillum lipoferum: nirK (G7ZE78) [Adhikari 2017]
Reaction and mechanism in Azospirillum lipoferum: nitric oxide + H2O + ferricytochrome c = nitrite + ferrocytochrome c + 2 H+ (catalytic mechansim, overview) [Adhikari 2017]
Natural substrates and products in Azospirillum lipoferum: nitrite + ferrocytochrome c + 2 H+ -> nitric oxide + H2O + ferricytochrome c [Adhikari 2017]
Cofactors in Azospirillum lipoferum: cytochrome c [Adhikari 2017]
Function in Azospirillum lipoferum: evolution (the copper-containing nitrite reductase is observed in mostly gram negative denitrifying soil bacteria. The microorganisms containing the copper-containing nitrite reductase are typically found in the low oxygen containing environments) [Adhikari 2017]; physiological function (Nirk is a copper-containing nitrite reductase (CuNiR) and a key catalytic enzyme in the environmental denitrification process that helps to produce nitric oxide from nitrite, molecular mechanism of denitrification process, overview) [Adhikari 2017]
Subunits in Azospirillum lipoferum: structure-based comparative modeling of NirK proteins, evaluation, overview. Comparison and analysis of active sites, multiple domain structure [Adhikari 2017]
Cloning in Azospirillum lipoferum: gene nirK, sequence comparisons, and phylogenetic analysis and tree [Adhikari 2017]
Names used in Azospirillum lipoferum: copper-containing nitrite reductase [Adhikari 2017]; CuNIR [Adhikari 2017]

Protein in Bosea sp. LC85: A0A085FMZ3 [Adhikari 2017]
Reaction and mechanism in Bosea sp. LC85: nitric oxide + H2O + ferricytochrome c = nitrite + ferrocytochrome c + 2 H+ (catalytic mechansim, overview) [Adhikari 2017]
Natural substrates and products in Bosea sp. LC85: nitrite + ferrocytochrome c + 2 H+ -> nitric oxide + H2O + ferricytochrome c [Adhikari 2017]
Cofactors in Bosea sp. LC85: cytochrome c [Adhikari 2017]
Function in Bosea sp. LC85: evolution (the copper-containing nitrite reductase is observed in mostly gram negative denitrifying soil bacteria. The microorganisms containing the copper-containing nitrite reductase are typically found in the low oxygen containing environments) [Adhikari 2017]; physiological function (Nirk is a copper-containing nitrite reductase (CuNiR) and a key catalytic enzyme in the environmental denitrification process that helps to produce nitric oxide from nitrite, molecular mechanism of denitrification process, overview) [Adhikari 2017]
Subunits in Bosea sp. LC85: structure-based comparative modeling of NirK proteins, evaluation, overview. Comparison and analysis of active sites, multiple domain structure [Adhikari 2017]
Cloning in Bosea sp. LC85: gene nirK, sequence comparisons, and phylogenetic analysis and tree [Adhikari 2017]
Names used in Bosea sp. LC85: copper-containing nitrite reductase [Adhikari 2017]; CuNIR [Adhikari 2017]

Protein in Mesorhizobium plurifarium: A0A090F2L3 [Adhikari 2017]
Reaction and mechanism in Mesorhizobium plurifarium: nitric oxide + H2O + ferricytochrome c = nitrite + ferrocytochrome c + 2 H+ (catalytic mechansim, overview) [Adhikari 2017]
Natural substrates and products in Mesorhizobium plurifarium: nitrite + ferrocytochrome c + 2 H+ -> nitric oxide + H2O + ferricytochrome c [Adhikari 2017]
Cofactors in Mesorhizobium plurifarium: cytochrome c [Adhikari 2017]
Function in Mesorhizobium plurifarium: evolution (the copper-containing nitrite reductase is observed in mostly gram negative denitrifying soil bacteria. The microorganisms containing the copper-containing nitrite reductase are typically found in the low oxygen containing environments) [Adhikari 2017]; physiological function (Nirk is a copper-containing nitrite reductase (CuNiR) and a key catalytic enzyme in the environmental denitrification process that helps to produce nitric oxide from nitrite, molecular mechanism of denitrification process, overview) [Adhikari 2017]
Subunits in Mesorhizobium plurifarium: structure-based comparative modeling of NirK proteins, evaluation, overview. Comparison and analysis of active sites, multiple domain structure [Adhikari 2017]
Cloning in Mesorhizobium plurifarium: gene nirK, sequence comparisons, and phylogenetic analysis and tree [Adhikari 2017]
Names used in Mesorhizobium plurifarium: copper-containing nitrite reductase [Adhikari 2017]; CuNIR [Adhikari 2017]

Protein in Phaeobacter gallaeciensis: studied in [Adhikari 2017]
Reaction and mechanism in Phaeobacter gallaeciensis: nitric oxide + H2O + ferricytochrome c = nitrite + ferrocytochrome c + 2 H+ (catalytic mechansim, overview) [Adhikari 2017]
Natural substrates and products in Phaeobacter gallaeciensis: nitrite + ferrocytochrome c + 2 H+ -> nitric oxide + H2O + ferricytochrome c [Adhikari 2017]
Cofactors in Phaeobacter gallaeciensis: cytochrome c [Adhikari 2017]
Function in Phaeobacter gallaeciensis: evolution (the copper-containing nitrite reductase is observed in mostly gram negative denitrifying soil bacteria. The microorganisms containing the copper-containing nitrite reductase are typically found in the low oxygen containing environments) [Adhikari 2017]; physiological function (Nirk is a copper-containing nitrite reductase (CuNiR) and a key catalytic enzyme in the environmental denitrification process that helps to produce nitric oxide from nitrite, molecular mechanism of denitrification process, overview) [Adhikari 2017]
Subunits in Phaeobacter gallaeciensis: structure-based comparative modeling of NirK proteins, evaluation, overview. Comparison and analysis of active sites, multiple domain structure [Adhikari 2017]
Cloning in Phaeobacter gallaeciensis: gene nirK, sequence comparisons, and phylogenetic analysis and tree [Adhikari 2017]
Names used in Phaeobacter gallaeciensis: copper-containing nitrite reductase [Adhikari 2017]; CuNIR [Adhikari 2017]

Protein in Pseudomonas protegens: nirK (A0A2C9EU40) [Adhikari 2017]
Reaction and mechanism in Pseudomonas protegens: nitric oxide + H2O + ferricytochrome c = nitrite + ferrocytochrome c + 2 H+ (catalytic mechansim, overview) [Adhikari 2017]
Natural substrates and products in Pseudomonas protegens: nitrite + ferrocytochrome c + 2 H+ -> nitric oxide + H2O + ferricytochrome c [Adhikari 2017]
Cofactors in Pseudomonas protegens: cytochrome c [Adhikari 2017]
Function in Pseudomonas protegens: evolution (the copper-containing nitrite reductase is observed in mostly gram negative denitrifying soil bacteria. The microorganisms containing the copper-containing nitrite reductase are typically found in the low oxygen containing environments) [Adhikari 2017]; physiological function (Nirk is a copper-containing nitrite reductase (CuNiR) and a key catalytic enzyme in the environmental denitrification process that helps to produce nitric oxide from nitrite, molecular mechanism of denitrification process, overview) [Adhikari 2017]
Subunits in Pseudomonas protegens: structure-based comparative modeling of NirK proteins, evaluation, overview. Comparison and analysis of active sites, multiple domain structure [Adhikari 2017]
Cloning in Pseudomonas protegens: gene nirK, sequence comparisons, and phylogenetic analysis and tree [Adhikari 2017]
Names used in Pseudomonas protegens: copper-containing nitrite reductase [Adhikari 2017]; CuNIR [Adhikari 2017]

Protein in Shinella sp. DD12: A0A021X0B0 [Adhikari 2017]
Reaction and mechanism in Shinella sp. DD12: nitric oxide + H2O + ferricytochrome c = nitrite + ferrocytochrome c + 2 H+ (catalytic mechansim, overview) [Adhikari 2017]
Natural substrates and products in Shinella sp. DD12: nitrite + ferrocytochrome c + 2 H+ -> nitric oxide + H2O + ferricytochrome c [Adhikari 2017]
Cofactors in Shinella sp. DD12: cytochrome c [Adhikari 2017]
Function in Shinella sp. DD12: evolution (the copper-containing nitrite reductase is observed in mostly gram negative denitrifying soil bacteria. The microorganisms containing the copper-containing nitrite reductase are typically found in the low oxygen containing environments) [Adhikari 2017]; physiological function (Nirk is a copper-containing nitrite reductase (CuNiR) and a key catalytic enzyme in the environmental denitrification process that helps to produce nitric oxide from nitrite, molecular mechanism of denitrification process, overview) [Adhikari 2017]
Subunits in Shinella sp. DD12: structure-based comparative modeling of NirK proteins, evaluation, overview. Comparison and analysis of active sites, multiple domain structure [Adhikari 2017]
Cloning in Shinella sp. DD12: gene nirK, sequence comparisons, and phylogenetic analysis and tree [Adhikari 2017]
Names used in Shinella sp. DD12: copper-containing nitrite reductase [Adhikari 2017]; CuNIR [Adhikari 2017]

Protein in Sinorhizobium fredii: I3X948 [Adhikari 2017]
Reaction and mechanism in Sinorhizobium fredii: nitric oxide + H2O + ferricytochrome c = nitrite + ferrocytochrome c + 2 H+ (catalytic mechansim, overview) [Adhikari 2017]
Natural substrates and products in Sinorhizobium fredii: nitrite + ferrocytochrome c + 2 H+ -> nitric oxide + H2O + ferricytochrome c [Adhikari 2017]
Cofactors in Sinorhizobium fredii: cytochrome c [Adhikari 2017]
Function in Sinorhizobium fredii: evolution (the copper-containing nitrite reductase is observed in mostly gram negative denitrifying soil bacteria. The microorganisms containing the copper-containing nitrite reductase are typically found in the low oxygen containing environments) [Adhikari 2017]; physiological function (Nirk is a copper-containing nitrite reductase (CuNiR) and a key catalytic enzyme in the environmental denitrification process that helps to produce nitric oxide from nitrite, molecular mechanism of denitrification process, overview) [Adhikari 2017]
Subunits in Sinorhizobium fredii: structure-based comparative modeling of NirK proteins, evaluation, overview. Comparison and analysis of active sites, multiple domain structure [Adhikari 2017]
Cloning in Sinorhizobium fredii: gene nirK, sequence comparisons, and phylogenetic analysis and tree [Adhikari 2017]
Names used in Sinorhizobium fredii: copper-containing nitrite reductase [Adhikari 2017]; CuNIR [Adhikari 2017]

References:
[Sann 1994] Sann, R.; Kostka, S.; Friedrich, B. A cytochrome cd1-type nitrite reductase mediates the first step of denitrification in Alcaligenes eutrophus (1994), Arch. Microbiol., 161, 453-459.
[Yamazaki 1995] Yamazaki, T.; Oyanagi, H.; Fujiwara, T.; Fukumori, Y. Nitrite reductase from the magnetotactic bacterium Magnetospirillum magnetotacticum. A novel cytochrome cd1 with Fe(II):nitrite oxidoreductase activity (1995), Eur. J. Biochem., 233, 665-671.
[Besson 1995] Besson, S.; Carneiro C.; Moura, J.J.; Moura, I.; Fauque, G. A cytochrome cd1-type nitrite reductase isolated from the marine denitrifier Pseudomonas nautica 617: purification and characterization (1995), Anaerobe, 1, 219-226.
[Lopes 2001] Lopes, H.; Besson, S.; Moura, I.; Moura, J.J. Kinetics of inter- and intramolecular electron transfer of Pseudomonas nautica cytochrome cd1 nitrite reductase: regulation of the NO-bound end product (2001), J. Biol. Inorg. Chem., 6, 55-62.
[Masuko 1985] Masuko, M.; Iwasaki, H.; Sakurai, T.; Suzuki, S.; Nakahara, A. Effects of freezing on purified nitrite reductase from a denitrifier, Alcaligenes sp. NCIB 11015 (1985), J. Biochem., 98, 1285-1291.
[Masuko 1984] Masuko, M.; Iwasaki, H.; Sakurai, T.; Suzuki, S.; Nakahara, A. Characterization of nitrite reductase from a denitrifier, Alcaligenes sp. NCIB 11015. A novel copper protein (1984), J. Biochem., 96, 447-454.
[Miyata 1969] Miyata, M.; Mori, T. Studies on denitrification. X. The denitrifying enzyme as a nitrite reductase and the electron donating system for denitrification (1969), J. Biochem., 66, 463-471.
[Ichiki 2001] Ichiki, H.; Tanaka, Y.; Mochizuki, K.; Yoshimatsu, K.; Sakurai, T.; Fujiwara, T. Purification, characterization, and genetic analysis of Cu-containing dissimilatory nitrite reductase from a denitrifying halophilic archaeon, Haloarcula marismortui (2001), J. Bacteriol., 183, 4149-4156.
[Pinho 2004] Pinho, D.; Besson, S.; Brondino, C.D.; de Castro, B.; Moura, I. Copper-containing nitrite reductase from Pseudomonas chlororaphis DSM 50135 (2004), Eur. J. Biochem., 271, 2361-2369.
[Suzuki 2006] Suzuki, M.; Hirai, T.; Arai, H.; Ishii, M.; Igarashi, Y. Purification, characterization, and gene cloning of thermophilic cytochrome cd1 nitrite reductase from Hydrogenobacter thermophilus TK-6 (2006), J. Biosci. Bioeng., 101, 391-397.
[Esclapez 2013] Esclapez, J.; Zafrilla, B.; Martínez-Espinosa, R.M.; Bonete, M.J. Cu-NirK from Haloferax mediterranei as an example of metalloprotein maturation and exportation via Tat system (2013), Biochim. Biophys. Acta, 1834, 1003-1009.
[Adhikari 2017] Adhikari, U.K.; Rahman, M.M. Comparative analysis of amino acid composition in the active site of nirk gene encoding copper-containing nitrite reductase (CuNiR) in bacterial spp (2017), Comput. Biol. Chem., 67, 102-113 .
[Sasaki 2021] Sasaki, D.; Watanabe, T.F.; Eady, R.R.; Garratt, R.C.; Antonyuk, S.V.; Hasnain, S.S. Reverse protein engineering of a novel 4-domain copper nitrite reductase reveals functional regulation by protein-protein interaction (2021), FEBS J., 288, 262-280 .
[Sanchez 2018] Sanchez, C.; Minamisawa, K. Redundant roles of Bradyrhizobium oligotrophicum Cu-type (NirK) and cd1-type (NirS) nitrite reductase genes under denitrifying conditions (2018), FEMS Microbiol. Lett., 365, fny015 .
[Kobayashi 2018] Kobayashi, S.; Hira, D.; Yoshida, K.; Toyofuku, M.; Shida, Y.; Ogasawara, W.; Yamaguchi, T.; Araki, N.; Oshiki, M. Nitric oxide production from nitrite reduction and hydroxylamine oxidation by copper-containing dissimilatory nitrite reductase (NirK) from the aerobic ammonia-oxidizing archaeon, Nitrososphaera viennensis (2018), Microbes Environ., 33, 428-434 .
[Agrawal 2021] Agrawal, S.; Gample, S.; Yeware, A.; Sarkar, D. Novel gene similar to nitrite reductase (NO forming) plays potentially important role in the latency of tuberculosis (2021), Sci. Rep., 11, 19813 .